ModelSEED biochemistry: EC 1.14.16

24 reactions.

rxn01681 | rxn01681 | O2 + 2 H+ + indol => H2O + Indoxyl | EC 1.14.16.-; not balanced as written (CI:-2)
rxn11560 | R02339 | NADPH + O2 + H+ + indol => H2O + NADP + Indoxyl | EC 1.14.16.-; KEGG R02339
rxn01315 | L-Phenylalanine,tetrahydrobiopterin:oxygen oxidoreductase (4-hydroxylating) | O2 + L-Phenylalanine + Tetrahydrobiopterin => H2O + L-Tyrosine + Dihydrobiopterin | EC 1.14.16.1; KEGG R01795; MetaCyc RXN-14206; BiGG PHE4MO, PHETHPTOX; Rhea 30787, 30788, 30789, 30790; also called (4-hydroxylating); L-Phenylalanine,tetrahydrobiopterin:oxygen oxidoreductase; phenylalanine 4-monooxygenase
rxn04989 | L-phenylalanine,tetrahydrobiopterin:oxygen oxidoreductase(4-hydroxylating) | O2 + L-Phenylalanine + Tetrahydrobiopterin => L-Tyrosine + 4a-Hydroxytetrahydrobiopterin | EC 1.14.16.1; KEGG R07211; BiGG PHE4MOi3; Rhea 20273, 20274, 20275, 20276; also called L-phenylalanine,tetrahydrobiopterin:oxygen; oxidoreductase(4-hydroxylating)
rxn20538 | phenylalanine 4-hydroxylase | O2 + L-Phenylalanine + TETRA-H-BIOPTERIN => L-Tyrosine + 4alpha-hydroxy-5,6,7,8-tetrahydrobiopterin | EC 1.14.16.1; MetaCyc PHENYLALANINE-4-MONOOXYGENASE-RXN; also called L-phenylalanine,tetrahydrobiopterin:oxygen oxidoreductase (4-hydroxylating); phenylalaninase; phenylalanine 4-monooxygenase; phenylalanine hydroxylase
rxn01326 | L-Tyrosine,tetrahydrobiopterin:oxygen oxidoreductase (3-hydroxylating) | O2 + L-Tyrosine + Tetrahydrobiopterin => H2O + Dihydrobiopterin + L-Dopa | EC 1.14.16.2; KEGG R01815; also called (3-hydroxylating); L-Tyrosine,tetrahydrobiopterin:oxygen oxidoreductase
rxn04990 | L-tyrosine,tetrahydrobiopterin:oxygen oxidoreductase(3-hydroxylating) | O2 + L-Tyrosine + Tetrahydrobiopterin => L-Dopa + 4a-Hydroxytetrahydrobiopterin | EC 1.14.16.2; KEGG R07212; Rhea 18201, 18202, 18203, 18204; also called L-tyrosine,tetrahydrobiopterin:oxygen; oxidoreductase(3-hydroxylating)
rxn27400 | tyrosine 3-monooxygenase | O2 + L-Tyrosine + TETRA-H-BIOPTERIN => L-Dopa + 4alpha-hydroxy-5,6,7,8-tetrahydrobiopterin | EC 1.14.16.2; MetaCyc TYROSINE-3-MONOOXYGENASE-RXN; also called L-tyrosine hydroxylase; L-tyrosine,tetrahydrobiopterin:oxygen oxidoreductase (3-hydroxylating); tyrosine 3-hydroxylase; tyrosine hydroxylase
rxn47244 | unnamed reaction | O2 + L-Tyrosine + Tetrahydrobiopterin => L-Dopa + 4alpha-hydroxy-5,6,7,8-tetrahydrobiopterin | EC 1.14.16.2; MetaCyc TYROSINE-3-MONOOXYGENASE-RXN
rxn01327 | Anthranilate,tetrahydrobiopterin:oxygen oxidoreductase (3-hydroxylating) | O2 + Anthranilate + Tetrahydrobiopterin => H2O + Dihydrobiopterin + 3-Hydroxyanthranilate | EC 1.14.16.3; KEGG R01816; also called (3-hydroxylating); Anthranilate,tetrahydrobiopterin:oxygen oxidoreductase
rxn17116 | anthranilate hydroxylase | O2 + Anthranilate + TETRA-H-BIOPTERIN => H2O + 3-Hydroxyanthranilate + BIOPTERIN | EC 1.14.16.3; MetaCyc 1.14.16.3-RXN; also called anthranilate 3-hydroxylase; anthranilate 3-monooxygenase; anthranilate,tetrahydrobiopterin:oxygen oxidoreductase (3-hydroxylating); anthranilic acid hydroxylase
rxn44747 | unnamed reaction | O2 + Anthranilate + Tetrahydrobiopterin <=> H2O + 7,8-Dihydrobiopterin | EC 1.14.16.3; MetaCyc 1.14.16.3-RXN; not balanced as written (MI:C:-7/H:-6/N:-1/O:-3|CI:1)
rxn01325 | L-Tryptophan,tetrahydrobiopterin:oxygen oxidoreductase (5-hydroxylating) | O2 + L-Tryptophan + Tetrahydrobiopterin => H2O + Dihydrobiopterin + 5-Hydroxy-L-tryptophan | EC 1.14.16.4; KEGG R01814; also called L-Tryptophan,tetrahydrobiopterin:oxygen oxidoreductase
rxn04991 | L-tryptophan,tetrahydrobiopterin:oxygen oxidoreductase(5-hydroxylating) | O2 + L-Tryptophan + Tetrahydrobiopterin => 5-Hydroxy-L-tryptophan + 4a-Hydroxytetrahydrobiopterin | EC 1.14.16.4; KEGG R07213; Rhea 16709, 16710, 16711, 16712; also called L-tryptophan,tetrahydrobiopterin:oxygen; oxidoreductase(5-hydroxylating)
rxn27395 | tryptophan 5-monooxygenase | O2 + L-Tryptophan + TETRA-H-BIOPTERIN => 5-HTP + 4alpha-hydroxy-5,6,7,8-tetrahydrobiopterin | EC 1.14.16.4; MetaCyc TRYPTOPHAN-5-MONOOXYGENASE-RXN; also called L-tryptophan hydroxylase; L-tryptophan,tetrahydrobiopterin:oxygen oxidoreductase (5-hydroxylating); indoleacetic acid-5-hydroxylase; tryptophan 5-hydroxylase
rxn45418 | unnamed reaction | O2 + L-Tryptophan + Tetrahydrobiopterin => 5-HTP + 4alpha-hydroxy-5,6,7,8-tetrahydrobiopterin | EC 1.14.16.4; MetaCyc TRYPTOPHAN-5-MONOOXYGENASE-RXN
rxn06568 | 1-alkyl-sn-glycerol,tetrahydrobiopterin:oxygen oxidoreductase | O2 + Tetrahydrobiopterin + 1-Alkyl-sn-glycerol <=> H2O + Dihydrobiopterin + 1-Hydroxyalkyl-sn-glycerol | EC 1.14.16.5; KEGG R04044; Rhea 36255, 36256, 36257, 36258; not balanced as written (MI:C:1/H:2)
rxn19852 | glyceryl-ether cleaving enzyme | O2 + 1-Alkyl-sn-glycerol + TETRA-H-BIOPTERIN <=> H2O + 1-Hydroxyalkyl-sn-glycerol + BIOPTERIN | EC 1.14.16.5; MetaCyc GLYCERYL-ETHER-MONOOXYGENASE-RXN; also called 1-alkyl-sn-glycerol,tetrahydrobiopterin:oxygen oxidoreductase; O-alkylglycerol monooxygenase; alkylglycerol monooxygenase; glyceryl ether oxygenase; not balanced as written (MI:C:1/H:2)
rxn19853 | glyceryl-ether cleaving enzyme | O2 + 1-Alkyl-sn-glycerol + TETRA-H-BIOPTERIN <=> H2O + 1-Hydroxyalkyl-sn-glycerol + BIOPTERIN | EC 1.14.16.5; MetaCyc GLYCERYL-ETHER-MONOOXYGENASE-RXN; also called 1-alkyl-sn-glycerol,tetrahydrobiopterin:oxygen oxidoreductase; O-alkylglycerol monooxygenase; alkylglycerol monooxygenase; glyceryl ether oxygenase; not balanced as written (MI:C:1/H:2); obsolete duplicate of rxn19852
rxn42339 | unnamed reaction | O2 + Tetrahydrobiopterin + 1-Alkyl-sn-glycerol <=> H2O + 7,8-Dihydrobiopterin + 1-Hydroxyalkyl-sn-glycerol | EC 1.14.16.5; MetaCyc GLYCERYL-ETHER-MONOOXYGENASE-RXN; not balanced as written (MI:C:1/H:2)
rxn02690 | (S)-2-Hydroxy-2-phenylacetate,tetrahydrobiopterin:oxygen oxidoreductase (4-hydroxylating) | O2 + Tetrahydrobiopterin + (S)-Mandelate => H2O + Dihydrobiopterin + (S)-4-Hydroxymandelate | EC 1.14.16.6; KEGG R03794; Rhea 21716, 21717, 21718, 21719; also called (S)-2-Hydroxy-2-phenylacetate,tetrahydrobiopterin:oxygen; oxidoreductase (4-hydroxylating)
rxn20167 | mandelate 4-monooxygenase | O2 + (S)-Mandelate + TETRA-H-BIOPTERIN => H2O + (S)-4-Hydroxymandelate + BIOPTERIN | EC 1.14.16.6; MetaCyc MANDELATE-4-MONOOXYGENASE-RXN; also called (S)-2-hydroxy-2-phenylacetate,tetrahydrobiopterin:oxygen oxidoreductase (4-hydroxylating); L-mandelate 4-hydroxylase; mandelic acid 4-hydroxylase
rxn40463 | L-phenylalanine,tetrahydrobiopterin:oxygen oxidoreductase (3-hydroxylating) | O2 + L-Phenylalanine + Tetrahydrobiopterin => 4a-Hydroxytetrahydrobiopterin + 3-Hydroxy-L-phenylalanine | EC 1.14.16.7; KEGG R10729; Rhea 41532, 41533, 41534, 41535
rxn43390 | unnamed reaction | O2 + L-Phenylalanine + Tetrahydrobiopterin => 4alpha-hydroxy-5,6,7,8-tetrahydrobiopterin + 3-Hydroxy-L-phenylalanine | EC 1.14.16.7; MetaCyc RXN-13555